MNXR122475: RXN-8775.c

Reaction: 2-oxoglutarate (MNXM1368744) + NAD(P)H (MNXM162231) = NAD(P) (MNXM137) + 2,5-dioxopentanoate (MNXM770) + H2O (WATER)
Not balanced or not checked.
EC numbers: 1.2.1.26 (2,5-dioxovalerate dehydrogenase)

The same reaction in each source database:
- MetaCyc RXN-8775: 2,5-dioxopentanoate + H2O + NAD(P)+ => 2-oxoglutarate + NAD(P)H + 2 H+
- ModelSEED rxn25138 (RXN-8775.c): H2O + 2,5-Dioxopentanoate + NAD-P-OR-NOP = 2-Oxoglutarate + 2 H+ + NADH-P-OR-NOP
